Class: protein

Ligands:
compound A [PMID: 41604465] (inhibitor, binding; pKd 5.2; human; PMID 41604465)

Target: advillin
Family: Gelsolin/villin cytoskeleton proteins
Genes: human AVIL; mouse Avil; rat Avil